Guf1 (MGI:MGI:2140726)
GO-CAM causal activity model. Organism: Mus musculus.

Other statements:
- Guf1 (located in mitochondrion) [PMID 18614015]